RHEA:46172: butanoate + ATP + CoA = butanoyl-CoA + AMP + diphosphate

Left side:
- butanoate [butyrate]: CHEBI:17968; formula C4H7O2, charge -1; SMILES CCCC(=O)[O-]
- ATP [ATP(4−)]: CHEBI:30616; formula C10H12N5O13P3, charge -4; SMILES Nc1ncnc2c1ncn2[C@@H]1O[C@H](COP(=O)([O-])OP(=O)([O-])OP(=O)([O-])[O-])[C@@H](O)[C@H]1O
- CoA [coenzyme A(4−)]: CHEBI:57287; formula C21H32N7O16P3S, charge -4; SMILES CC(C)(COP(=O)([O-])OP(=O)([O-])OC[C@H]1O[C@@H](n2cnc3c(N)ncnc32)[C@H](O)[C@@H]1OP(=O)([O-])[O-])[C@@H](O)C(=O)NCCC(=O)NCCS
Right side:
- butanoyl-CoA [butyryl-CoA(4−)]: CHEBI:57371; formula C25H38N7O17P3S, charge -4; SMILES CCCC(=O)SCCNC(=O)CCNC(=O)[C@H](O)C(C)(C)COP(=O)([O-])OP(=O)([O-])OC[C@H]1O[C@@H](n2cnc3c(N)ncnc32)[C@H](O)[C@@H]1OP(=O)([O-])[O-]
- AMP [adenosine 5'-monophosphate(2−)]: CHEBI:456215; formula C10H12N5O7P, charge -2; SMILES Nc1ncnc2c1ncn2[C@@H]1O[C@H](COP(=O)([O-])[O-])[C@@H](O)[C@H]1O
- diphosphate [diphosphate(3−)]: CHEBI:33019; formula HO7P2, charge -3; SMILES O=P([O-])([O-])OP(=O)([O-])O
Reaction SMILES (left to right): CCCC(=O)[O-].NC1=NC=NC2=C1N=CN2[C@@H]1O[C@H](COP(=O)([O-])OP(=O)([O-])OP(=O)([O-])[O-])[C@@H](O)[C@H]1O.CC(C)(COP(=O)([O-])OP(=O)([O-])OC[C@H]1O[C@@H](N2C=NC3=C2N=CN=C3N)[C@H](O)[C@@H]1OP(=O)([O-])[O-])[C@@H](O)C(=O)NCCC(=O)NCCS>>CCCC(=O)SCCNC(=O)CCNC(=O)[C@H](O)C(C)(C)COP(=O)([O-])OP(=O)([O-])OC[C@H]1O[C@@H](N2C=NC3=C2N=CN=C3N)[C@H](O)[C@@H]1OP(=O)([O-])[O-].NC1=NC=NC2=C1N=CN2[C@@H]1O[C@H](COP(=O)([O-])[O-])[C@@H](O)[C@H]1O.O=P([O-])([O-])OP(=O)([O-])O
Status: approved, chemically balanced.
Gene Ontology function: GO:0031955 short-chain fatty acid-CoA ligase activity
Cross-references: Reactome R-HSA-8875013.3
Specific form of: a short-chain fatty acid + ATP + CoA = a short-chain fatty acyl-CoA + AMP + diphosphate (RHEA:52860)

Enzymes curated in Swiss-Prot (21 proteins, 7 organisms):
- Arabidopsis thaliana (Mouse-ear cress): AAE1, Butanoate--CoA ligase AAE1 (F4HUK6; physiological direction left-to-right; experimental; PMID:23300257); AAE2, Isovalerate--CoA ligase AAE2 (Q9SEY5; physiological direction left-to-right; experimental; PMID:23300257)
- Bos taurus (Bovine): ACSS3, Acyl-CoA synthetase short-chain family member 3, mitochondrial (A7MB45; physiological direction left-to-right; by similarity); ACSM1, Acyl-coenzyme A synthetase ACSM1, mitochondrial (Q9BEA2; physiological direction left-to-right; experimental; PMID:11382754)
- Homo sapiens (Human): ACSM1, Acyl-coenzyme A synthetase ACSM1, mitochondrial (Q08AH1; physiological direction left-to-right; curator inference; PMID:10434065); ACSM2A, Acyl-coenzyme A synthetase ACSM2A, mitochondrial (Q08AH3; physiological direction left-to-right; by similarity); ACSM3, Acyl-coenzyme A synthetase ACSM3, mitochondrial (Q53FZ2; physiological direction left-to-right; by similarity); ACSM2B, Acyl-coenzyme A synthetase ACSM2B, mitochondrial (Q68CK6; physiological direction left-to-right; experimental; PMID:10434065); ACSS3, Acyl-CoA synthetase short-chain family member 3, mitochondrial (Q9H6R3; physiological direction left-to-right; by similarity)
- Humulus lupulus (European hop): CCL4, 2-methylpropanoate--CoA ligase CCL4 (M4IQQ5; physiological direction left-to-right; experimental; PMID:23300257); CCL2, Isovalerate--CoA ligase CCL2 (M4IRL4; physiological direction left-to-right; experimental; PMID:23300257); CCL3, Acetate--CoA ligase CCL3 (M4IS88; physiological direction left-to-right; experimental; PMID:23300257)
- Mus musculus (Mouse): Acss3, Acyl-CoA synthetase short-chain family member 3, mitochondrial (Q14DH7; physiological direction left-to-right; by similarity); Acsm3, Acyl-coenzyme A synthetase ACSM3, mitochondrial (Q3UNX5; physiological direction left-to-right; experimental; PMID:11470804); Acsm2, Acyl-coenzyme A synthetase ACSM2, mitochondrial (Q8K0L3; physiological direction left-to-right; by similarity); Acsm1, Acyl-coenzyme A synthetase ACSM1, mitochondrial (Q91VA0; physiological direction left-to-right; experimental; PMID:12709059)
- Rattus norvegicus (Rat): Acss3, Acyl-CoA synthetase short-chain family member 3, mitochondrial (A0A0G2K047; physiological direction left-to-right; experimental; PMID:28003429); Acsm2, Acyl-coenzyme A synthetase ACSM2, mitochondrial (O70490; physiological direction left-to-right; by similarity); Acsm3, Acyl-coenzyme A synthetase ACSM3, mitochondrial (Q6SKG1; physiological direction left-to-right; by similarity)
- Pongo abelii (Sumatran orangutan) (Pongo pygmaeus abelii): ACSS3, Acyl-CoA synthetase short-chain family member 3, mitochondrial (Q5REB8; physiological direction left-to-right; by similarity); ACSM3, Acyl-coenzyme A synthetase ACSM3, mitochondrial (Q5REV5; physiological direction left-to-right; by similarity)

Literature: PMID:28003429, PMID:23300257, PMID:11470804, PMID:12709059
